OSBPL8 (Homo sapiens): relations recorded in Comparative Toxicogenomics Database
Gene-to-gene relations here were derived automatically, often by joining two papers through a shared chemical. They need not mean that one gene acts on the other.

OSBPL8 has its expression controlled by FGF2 [PMID 37664457]; INS [PMID 28628672].
OSBPL8 has its state changed by AQP7 [PMID 11972053, 32406909]; AQP9 [PMID 11972053, 19341753, 32406909]; AS3MT [PMID 28537708, 32406909]; CTSL [PMID 23968587, 32406909]; GSTO1 [PMID 16930657, 32406909]; PNP [PMID 12928150, 19248796, 32406909]; SLCO1B1 [PMID 16479312, 32406909].
OSBPL8 is affected by 2,2',4,4'-Tetrabromodiphenyl ether [PMID 31675489]; 2,3,7,8-tetrachlorodibenzodioxine [PMID 21570461, 22574217]; 3,3',5,5'-tetrabromobisphenol A [PMID 31675489]; 3-isobutyl-1-methyl-7H-xanthine [PMID 28628672]; 4,4'-sulfonyldiphenol [PMID 28628672, 31601247]; Arsenic [PMID 32525701]; Arsenic Trioxide [PMID 20458559]; Bisphenol B [PMID 34186270]; FR900359 [PMID 37730182]; acrolein [PMID 32699268, 32845096]; all-trans-retinoic acid [PMID 21934132]; alpha-pinene [PMID 32699268]; aristolochic acid A [PMID 33212167]; arsenite(3-) [PMID 32406909]; benzo[a]pyrene [PMID 19770486, 20064835, 22316170, 27901495]; benzo[a]pyrene diol epoxide I [PMID 19150397, 20018196]; bisphenol A [PMID 31601247, 34186270]; bisphenol F [PMID 34186270]; cadmium dichloride [PMID 18560533]; caffeine [PMID 35688186]; cisplatin [PMID 27392435]; copper(II) sulfate [PMID 19549813]; coumarin [PMID 35688186]; dexamethasone [PMID 28628672]; geldanamycin [PMID 26705709].
OSBPL8 is affected by hydrogen peroxide [PMID 21179406]; indometacin [PMID 28628672]; ketoconazole [PMID 36621641]; methyl methanesulfonate [PMID 23649840]; methylmercury chloride [PMID 23179753, 26272509]; ozone [PMID 32699268, 32845096]; paracetamol [PMID 17562736, 25458485, 26497421, 33387578]; perfluorooctane-1-sulfonic acid [PMID 27153767]; quercetin [PMID 21632981, 35688186]; silicon dioxide [PMID 34973136]; temozolomide [PMID 31758290]; testosterone enanthate [PMID 17440010]; thimerosal [PMID 27188386]; trichostatin A [PMID 26272509, 28542535]; urethane [PMID 28818685]; valproic acid [PMID 19101580]; volatile organic compound [PMID 32699268]; vorinostat [PMID 27188386].
OSBPL8 is in a complex with G3BP1.